Mex3c (MGI:MGI:2652843)
GO-CAM causal activity model. Organism: Mus musculus.

Annotated activities:
- Mex3c acts causally upstream of or within chondrocyte hypertrophy [PMID 22357625]
- Mex3c acts causally upstream of or within regulation of fat cell differentiation [PMID 22927639]
- Mex3c acts causally upstream of or within energy homeostasis [PMID 22927639]